2-hydroxybiphenyl,NADH:oxygen oxidoreductase (3-hydroxylating)
KEGG reaction R03964

## Equation
2-Hydroxybiphenyl + Oxygen + NADH + H+ <=> Biphenyl-2,3-diol + NAD+ + H2O

## Compounds
* H2O (C00001, H2O)
* NAD+ (C00003, C21H28N7O14P2)
* NADH (C00004, C21H29N7O14P2)
* Oxygen (C00007, O2)
* H+ (C00080, H)
* 2-Hydroxybiphenyl (C02499, C12H10O)
* Biphenyl-2,3-diol (C02526, C12H10O2)

## Substrate-product pairs
* NAD+ / NADH (RC00001)
* 2-Hydroxybiphenyl / Biphenyl-2,3-diol (RC00046)

## Enzymes
* 2-hydroxybiphenyl 3-monooxygenase (EC 1.14.13.44)

## Cross-references
* RHEA: 11999
